ADGRD1 (Homo sapiens): relations recorded in Comparative Toxicogenomics Database
This database curates links between chemicals and genes. Its gene-to-gene pairs are inferred by rule, often only because both genes are linked to the same chemical, so the cited papers may not show a direct effect.

ADGRD1 has its expression controlled by INS [PMID 28628672].
ADGRD1 is affected by 17beta-estradiol [PMID 20660070]; 2,2',5,5'-tetrachlorobiphenyl [PMID 36804509]; 3-isobutyl-1-methyl-7H-xanthine [PMID 28628672]; 8-Br-cAMP [PMID 22079614]; Aflatoxin B2 alpha [PMID 30157460]; Arsenic [PMID 25304211]; Copper [PMID 20971185]; S-(1,2-dichlorovinyl)-L-cysteine [PMID 35811015]; aflatoxin B1 [PMID 27153756, 30157460]; amiodarone [PMID 19774075]; benzo[a]pyrene [PMID 27901495, 30157460]; benzo[e]pyrene [PMID 30157460]; bis(2-ethylhexyl) phthalate [PMID 31163220]; bisphenol A [PMID 28628672, 31601247]; butanal [PMID 26079696]; cyclosporin A [PMID 25562108, 27989131]; dexamethasone [PMID 28628672]; doxorubicin [PMID 29803840]; ethyl methanesulfonate [PMID 23649840]; folic acid [PMID 21867686]; fulvestrant [PMID 31601247]; indometacin [PMID 28628672]; lipopolysaccharide [PMID 35811015]; methapyrilene [PMID 30157460]; methyl methanesulfonate [PMID 23649840].
ADGRD1 is affected by mono(2-ethylhexyl) phthalate [PMID 36695872]; nickel atom [PMID 25583101]; paracetamol [PMID 26690555, 29067470, 33387578]; perfluorooctanoic acid [PMID 36326898]; progesterone [PMID 20660070]; silicon dioxide [PMID 25895662]; sodium arsenite [PMID 29301061, 37682722]; sulforaphane [PMID 31838189]; testosterone [PMID 33359661]; triadimefon [PMID 26705709]; trichostatin A [PMID 26705709]; triclosan [PMID 30510588]; tris(2-butoxyethyl) phosphate [PMID 29024780]; urethane [PMID 28818685]; valproic acid [PMID 25979313, 29154799].